Glucocorticoid biosynthesis in Mus musculus (Mouse)

Class: Steroid biosynthesis

Member: Steroid 17-alpha-hydroxylase/17,20 lyase, gene Cyp17a1, UniProt P27786, EC 1.14.14.19, 1.14.14.32
  a C21-steroid + reduced [NADPH--hemoprotein reductase] + O2 => a 17alpha-hydroxy-C21-steroid + oxidized [NADPH--hemoprotein reductase] + H2O + H(+) [RHEA:65760]
  progesterone + reduced [NADPH--hemoprotein reductase] + O2 => 17alpha-hydroxyprogesterone + oxidized [NADPH--hemoprotein reductase] + H2O + H(+) [RHEA:46308] PMID:36640554
  pregnenolone + reduced [NADPH--hemoprotein reductase] + O2 => 17alpha-hydroxypregnenolone + oxidized [NADPH--hemoprotein reductase] + H2O + H(+) [RHEA:50236] PMID:36640554
  17alpha-hydroxyprogesterone + reduced [NADPH--hemoprotein reductase] + O2 => androst-4-ene-3,17-dione + acetate + oxidized [NADPH--hemoprotein reductase] + H2O + 2 H(+) [RHEA:14753] PMID:36640554
  17alpha-hydroxyprogesterone + reduced [NADPH--hemoprotein reductase] + O2 => 16alpha,17alpha-dihydroxyprogesterone + oxidized [NADPH--hemoprotein reductase] + H2O + H(+) [RHEA:53216]
  16alpha,17alpha-dihydroxyprogesterone + reduced [NADPH--hemoprotein reductase] + O2 => 6beta,16alpha,17alpha-trihydroxyprogesterone + oxidized [NADPH--hemoprotein reductase] + H2O + H(+) [RHEA:53220]
  17alpha-hydroxypregnenolone + reduced [NADPH--hemoprotein reductase] + O2 => 3beta-hydroxyandrost-5-en-17-one + acetate + oxidized [NADPH--hemoprotein reductase] + H2O + 2 H(+) [RHEA:50244] PMID:36640554
  16alpha,17alpha-dihydroxypregnenolone + reduced [NADPH--hemoprotein reductase] + O2 => 3beta,16alpha-dihydroxy-androst-5-en-17-one + acetate + oxidized [NADPH--hemoprotein reductase] + H2O + 2 H(+) [RHEA:53224]
  3beta-hydroxyandrost-5-en-17-one + reduced [NADPH--hemoprotein reductase] + O2 => 3beta,16alpha-dihydroxy-androst-5-en-17-one + oxidized [NADPH--hemoprotein reductase] + H2O + H(+) [RHEA:47220]
  androst-4-ene-3,17-dione + reduced [NADPH--hemoprotein reductase] + O2 => 16alpha-hydroxyandrost-4-ene-3,17-dione + oxidized [NADPH--hemoprotein reductase] + H2O + H(+) [RHEA:53228]
  Cofactors: heme
  Regulation: Both 17alpha-hydroxylation and 17,20 lyase activities are significantly stimulated by the presence of cytochrome b5.
  Location: Endoplasmic reticulum membrane. Microsome membrane
  Function: A cytochrome P450 monooxygenase involved in corticoid and androgen biosynthesis. Catalyzes 17-alpha hydroxylation of C21 steroids, which is common for both pathways. A second oxidative step, required only for androgen synthesis, involves an acyl-carbon cleavage. The 17-alpha hydroxy intermediates, as part of adrenal glucocorticoids biosynthesis pathway, are precursors of cortisol. Hydroxylates steroid hormones, pregnenolone and progesterone to form 17-alpha hydroxy metabolites, followed by the cleavage of the C17-C20 bond to form C19 steroids, dehydroepiandrosterone (DHEA) and androstenedione (PubMed:36640554). Has 16-alpha hydroxylase activity. Catalyzes 16-alpha hydroxylation of 17-alpha hydroxy pregnenolone, followed by the cleavage of the C17-C20 bond to form 16-alpha-hydroxy DHEA. Also 16-alpha hydroxylates androgens, relevant for estriol synthesis. Mechanistically, uses molecular oxygen inserting one oxygen atom into a substrate, and reducing the second into a water molecule, with two electrons provided by NADPH via cytochrome P450 reductase (CPR; NADPH-ferrihemoprotein reductase) (By similarity).
  Evidence for the pathway: by similarity
